Heterotrimeric GPCR signaling pathway (through G alpha i and pertussis toxin) ( GPCR signaling (pertussis toxin) ) (part 5 of 13)
Source: INOH, through Pathway Commons. Organism: Homo sapiens.
These relations were computed from reaction records, so a cited paper may support only one of the underlying steps. Where INOH names a whole class, such as kinases, every member is listed, tested or not.

Network:
Found in complexes with one another: DRD3, GDF9 [PMID 14734786].
Found in complexes with one another: DRD3, GDNF [PMID 14734786].
Found in complexes with one another: DRD3, GH1 [PMID 14734786].
Found in complexes with one another: DRD3, GHRH [PMID 14734786].
Found in complexes with one another: DRD3, GIP [PMID 14734786].
Found in complexes with one another: DRD3, GNRH1 [PMID 14734786].
Found in complexes with one another: DRD3, GRP [PMID 14734786].
Found in complexes with one another: DRD3, HBEGF [PMID 14734786].
Found in complexes with one another: DRD3, HGF [PMID 14734786].
Found in complexes with one another: DRD3, IFNA1 [PMID 14734786].
Found in complexes with one another: DRD3, IFNA10 [PMID 14734786].
Found in complexes with one another: DRD3, IFNA13 [PMID 14734786].
Found in complexes with one another: DRD3, IFNA14 [PMID 14734786].
Found in complexes with one another: DRD3, IFNA16 [PMID 14734786].
Found in complexes with one another: DRD3, IFNA17 [PMID 14734786].
Found in complexes with one another: DRD3, IFNA2 [PMID 14734786].
Found in complexes with one another: DRD3, IFNA21 [PMID 14734786].
Found in complexes with one another: DRD3, IFNA4 [PMID 14734786].
Found in complexes with one another: DRD3, IFNA5 [PMID 14734786].
Found in complexes with one another: DRD3, IFNA6 [PMID 14734786].
Found in complexes with one another: DRD3, IFNA7 [PMID 14734786].
Found in complexes with one another: DRD3, IFNA8 [PMID 14734786].
Found in complexes with one another: DRD3, IFNB1 [PMID 14734786].
Found in complexes with one another: DRD3, IFNG [PMID 14734786].
Found in complexes with one another: DRD3, IFNW1 [PMID 14734786].
Found in complexes with one another: DRD3, IGF1 [PMID 14734786].
Found in complexes with one another: DRD3, IGF2 [PMID 14734786].
Found in complexes with one another: DRD3, IHH [PMID 14734786].
Found in complexes with one another: DRD3, IL10 [PMID 14734786].
Found in complexes with one another: DRD3, IL11 [PMID 14734786].
Found in complexes with one another: DRD3, IL12A [PMID 14734786].
Found in complexes with one another: DRD3, IL12B [PMID 14734786].
Found in complexes with one another: DRD3, IL13 [PMID 14734786].
Found in complexes with one another: DRD3, IL15 [PMID 14734786].
Found in complexes with one another: DRD3, IL16 [PMID 14734786].
Found in complexes with one another: DRD3, IL17A [PMID 14734786].
Found in complexes with one another: DRD3, IL18 [PMID 14734786].
Found in complexes with one another: DRD3, IL1A [PMID 14734786].
Found in complexes with one another: DRD3, IL1B [PMID 14734786].
Found in complexes with one another: DRD3, IL3 [PMID 14734786].
Found in complexes with one another: DRD3, IL4 [PMID 14734786].
Found in complexes with one another: DRD3, IL5 [PMID 14734786].
Found in complexes with one another: DRD3, IL6 [PMID 14734786].
Found in complexes with one another: DRD3, IL7 [PMID 14734786].
Found in complexes with one another: DRD3, IL9 [PMID 14734786].
Found in complexes with one another: DRD3, INHA [PMID 14734786].
Found in complexes with one another: DRD3, INHBA [PMID 14734786].
Found in complexes with one another: DRD3, INHBB [PMID 14734786].
Found in complexes with one another: DRD3, INHBC [PMID 14734786].
Found in complexes with one another: DRD3, INHBE [PMID 14734786].
Found in complexes with one another: DRD3, INS [PMID 14734786].
Found in complexes with one another: DRD3, JAG1 [PMID 14734786].
Found in complexes with one another: DRD3, JAG2 [PMID 14734786].
Found in complexes with one another: DRD3, KITLG [PMID 14734786].
Found in complexes with one another: DRD3, KNG1 [PMID 14734786].
Found in complexes with one another: DRD3, LEP [PMID 14734786].
Found in complexes with one another: DRD3, LHB [PMID 14734786].
Found in complexes with one another: DRD3, LIF [PMID 14734786].
Found in complexes with one another: DRD3, LTA [PMID 14734786].
Found in complexes with one another: DRD3, MLN [PMID 14734786].
Found in complexes with one another: DRD3, MSTN [PMID 14734786].
Found in complexes with one another: DRD3, NDP [PMID 14734786].
Found in complexes with one another: DRD3, NGF [PMID 14734786].
Found in complexes with one another: DRD3, NODAL [PMID 14734786].
Found in complexes with one another: DRD3, NPPA [PMID 14734786].
Found in complexes with one another: DRD3, NPY [PMID 14734786].
Found in complexes with one another: DRD3, NRG1 [PMID 14734786].
Found in complexes with one another: DRD3, NRG2 [PMID 14734786].
Found in complexes with one another: DRD3, NRG3 [PMID 14734786].
Found in complexes with one another: DRD3, NRG4 [PMID 14734786].
Found in complexes with one another: DRD3, NTF3 [PMID 14734786].
Found in complexes with one another: DRD3, NTF4 [PMID 14734786].
Found in complexes with one another: DRD3, OXT [PMID 14734786].
Found in complexes with one another: DRD3, PDGFA [PMID 14734786].
Found in complexes with one another: DRD3, PDGFB [PMID 14734786].
Found in complexes with one another: DRD3, POMC [PMID 14734786].
Found in complexes with one another: DRD3, PPY [PMID 14734786].
Found in complexes with one another: DRD3, PRL [PMID 14734786].
Found in complexes with one another: DRD3, PRLH [PMID 14734786].
Found in complexes with one another: DRD3, PYY [PMID 14734786].
Found in complexes with one another: DRD3, SCT [PMID 14734786].
Found in complexes with one another: DRD3, SHH [PMID 14734786].
Found in complexes with one another: DRD3, SST [PMID 14734786].
Found in complexes with one another: DRD3, TAC1 [PMID 14734786].
Found in complexes with one another: DRD3, TAC3 [PMID 14734786].
Found in complexes with one another: DRD3, TGFA [PMID 14734786].
Found in complexes with one another: DRD3, TGFB1 [PMID 14734786].
Found in complexes with one another: DRD3, TGFB2 [PMID 14734786].
Found in complexes with one another: DRD3, TGFB3 [PMID 14734786].
Found in complexes with one another: DRD3, THPO [PMID 14734786].
Found in complexes with one another: DRD3, TNF [PMID 14734786].
Found in complexes with one another: DRD3, TNFSF10 [PMID 14734786].
Found in complexes with one another: DRD3, TRH [PMID 14734786].
Found in complexes with one another: DRD3, TSHB [PMID 14734786].
Found in complexes with one another: DRD3, TXLNA [PMID 14734786].
Found in complexes with one another: DRD3, VEGFA [PMID 14734786].
Found in complexes with one another: DRD3, VEGFB [PMID 14734786].
Found in complexes with one another: DRD3, VEGFC [PMID 14734786].
Found in complexes with one another: DRD3, VEGFD [PMID 14734786].
Found in complexes with one another: DRD3, VIP [PMID 14734786].
Found in complexes with one another: DRD3, WNT1 [PMID 14734786].
Found in complexes with one another: DRD3, WNT10A [PMID 14734786].
Found in complexes with one another: DRD3, WNT10B [PMID 14734786].
Found in complexes with one another: DRD3, WNT11 [PMID 14734786].
Found in complexes with one another: DRD3, WNT16 [PMID 14734786].
Found in complexes with one another: DRD3, WNT2 [PMID 14734786].
Found in complexes with one another: DRD3, WNT2B [PMID 14734786].
Found in complexes with one another: DRD3, WNT3 [PMID 14734786].
Found in complexes with one another: DRD3, WNT3A [PMID 14734786].
Found in complexes with one another: DRD3, WNT4 [PMID 14734786].
Found in complexes with one another: DRD3, WNT5A [PMID 14734786].
Found in complexes with one another: DRD3, WNT5B [PMID 14734786].
Found in complexes with one another: DRD3, WNT6 [PMID 14734786].
Found in complexes with one another: DRD3, WNT7A [PMID 14734786].
Found in complexes with one another: DRD3, WNT7B [PMID 14734786].
Found in complexes with one another: DRD3, WNT8A [PMID 14734786].
Found in complexes with one another: DRD3, WNT8B [PMID 14734786].
Found in complexes with one another: DRD3, WNT9A [PMID 14734786].
Found in complexes with one another: DRD3, WNT9B [PMID 14734786].
Found in complexes with one another: DRD4, GNAI1, GNB3, GNGT2 [PMID 14734786].
Found in complexes with one another: DRD4, GNAI2, GNB5 [PMID 14734786].
Found in complexes with one another: AGT, DRD4 [PMID 14734786].
Found in complexes with one another: AREG, DRD4 [PMID 14734786].
Found in complexes with one another: AVP, DRD4 [PMID 14734786].
Found in complexes with one another: BDNF, DRD4 [PMID 14734786].
Found in complexes with one another: BMP10, DRD4 [PMID 14734786].
Found in complexes with one another: BMP15, DRD4 [PMID 14734786].
Found in complexes with one another: BMP2, DRD4 [PMID 14734786].
Found in complexes with one another: BMP3, DRD4 [PMID 14734786].
Found in complexes with one another: BMP4, DRD4 [PMID 14734786].
Found in complexes with one another: BMP5, DRD4 [PMID 14734786].
Found in complexes with one another: BMP6, DRD4 [PMID 14734786].
Found in complexes with one another: BMP7, DRD4 [PMID 14734786].
Found in complexes with one another: BMP8B, DRD4 [PMID 14734786].
Found in complexes with one another: BTC, DRD4 [PMID 14734786].
Found in complexes with one another: CALCA, DRD4 [PMID 14734786].
Found in complexes with one another: CALCB, DRD4 [PMID 14734786].
Found in complexes with one another: CCK, DRD4 [PMID 14734786].
Found in complexes with one another: CD40LG, DRD4 [PMID 14734786].
Found in complexes with one another: CD80, DRD4 [PMID 14734786].
Found in complexes with one another: CD86, DRD4 [PMID 14734786].
Found in complexes with one another: CGA, DRD4 [PMID 14734786].
Found in complexes with one another: CRH, DRD4 [PMID 14734786].
Found in complexes with one another: CSF2, DRD4 [PMID 14734786].
Found in complexes with one another: CSF3, DRD4 [PMID 14734786].
Found in complexes with one another: CXCL8, DRD4 [PMID 14734786].
Found in complexes with one another: DBI, DRD4 [PMID 14734786].
Found in complexes with one another: DHH, DRD4 [PMID 14734786].
Found in complexes with one another: DLL1, DRD4 [PMID 14734786].
Found in complexes with one another: DLL3, DRD4 [PMID 14734786].
Found in complexes with one another: DLL4, DRD4 [PMID 14734786].
Found in complexes with one another: DRD4, EDN1 [PMID 14734786].
Found in complexes with one another: DRD4, EDN2 [PMID 14734786].
Found in complexes with one another: DRD4, EDN3 [PMID 14734786].
Found in complexes with one another: DRD4, EGF [PMID 14734786].
Found in complexes with one another: DRD4, EPO [PMID 14734786].
Found in complexes with one another: DRD4, EREG [PMID 14734786].
Found in complexes with one another: DRD4, FASLG [PMID 14734786].
Found in complexes with one another: DRD4, FGF1 [PMID 14734786].
Found in complexes with one another: DRD4, FGF10 [PMID 14734786].
Found in complexes with one another: DRD4, FGF11 [PMID 14734786].
Found in complexes with one another: DRD4, FGF13 [PMID 14734786].
Found in complexes with one another: DRD4, FGF14 [PMID 14734786].
Found in complexes with one another: DRD4, FGF16 [PMID 14734786].
Found in complexes with one another: DRD4, FGF17 [PMID 14734786].
Found in complexes with one another: DRD4, FGF18 [PMID 14734786].
Found in complexes with one another: DRD4, FGF19 [PMID 14734786].
Found in complexes with one another: DRD4, FGF2 [PMID 14734786].
Found in complexes with one another: DRD4, FGF20 [PMID 14734786].
Found in complexes with one another: DRD4, FGF21 [PMID 14734786].
Found in complexes with one another: DRD4, FGF22 [PMID 14734786].
Found in complexes with one another: DRD4, FGF23 [PMID 14734786].
Found in complexes with one another: DRD4, FGF3 [PMID 14734786].
Found in complexes with one another: DRD4, FGF4 [PMID 14734786].
Found in complexes with one another: DRD4, FGF5 [PMID 14734786].
Found in complexes with one another: DRD4, FGF6 [PMID 14734786].
Found in complexes with one another: DRD4, FGF7 [PMID 14734786].
Found in complexes with one another: DRD4, FGF8 [PMID 14734786].
Found in complexes with one another: DRD4, FGF9 [PMID 14734786].
Found in complexes with one another: DRD4, FSHB [PMID 14734786].
Found in complexes with one another: DRD4, GAL [PMID 14734786].
Found in complexes with one another: DRD4, GAST [PMID 14734786].
Found in complexes with one another: DRD4, GCG [PMID 14734786].
Found in complexes with one another: DRD4, GDF10 [PMID 14734786].
Found in complexes with one another: DRD4, GDF11 [PMID 14734786].
Found in complexes with one another: DRD4, GDF2 [PMID 14734786].
Found in complexes with one another: DRD4, GDF3 [PMID 14734786].
Found in complexes with one another: DRD4, GDF5 [PMID 14734786].
Found in complexes with one another: DRD4, GDF6 [PMID 14734786].
Found in complexes with one another: DRD4, GDF7 [PMID 14734786].
Found in complexes with one another: DRD4, GDF9 [PMID 14734786].
Found in complexes with one another: DRD4, GDNF [PMID 14734786].
Found in complexes with one another: DRD4, GH1 [PMID 14734786].
Found in complexes with one another: DRD4, GHRH [PMID 14734786].
Found in complexes with one another: DRD4, GIP [PMID 14734786].
Found in complexes with one another: DRD4, GNRH1 [PMID 14734786].
Found in complexes with one another: DRD4, GRP [PMID 14734786].
Found in complexes with one another: DRD4, HBEGF [PMID 14734786].
Found in complexes with one another: DRD4, HGF [PMID 14734786].
Found in complexes with one another: DRD4, IFNA1 [PMID 14734786].
Found in complexes with one another: DRD4, IFNA10 [PMID 14734786].
Found in complexes with one another: DRD4, IFNA13 [PMID 14734786].
Found in complexes with one another: DRD4, IFNA14 [PMID 14734786].
Found in complexes with one another: DRD4, IFNA16 [PMID 14734786].
Found in complexes with one another: DRD4, IFNA17 [PMID 14734786].
Found in complexes with one another: DRD4, IFNA2 [PMID 14734786].
Found in complexes with one another: DRD4, IFNA21 [PMID 14734786].
Found in complexes with one another: DRD4, IFNA4 [PMID 14734786].
Found in complexes with one another: DRD4, IFNA5 [PMID 14734786].
Found in complexes with one another: DRD4, IFNA6 [PMID 14734786].
Found in complexes with one another: DRD4, IFNA7 [PMID 14734786].
Found in complexes with one another: DRD4, IFNA8 [PMID 14734786].
Found in complexes with one another: DRD4, IFNB1 [PMID 14734786].
Found in complexes with one another: DRD4, IFNG [PMID 14734786].
Found in complexes with one another: DRD4, IFNW1 [PMID 14734786].
Found in complexes with one another: DRD4, IGF1 [PMID 14734786].
Found in complexes with one another: DRD4, IGF2 [PMID 14734786].
Found in complexes with one another: DRD4, IHH [PMID 14734786].
Found in complexes with one another: DRD4, IL10 [PMID 14734786].
Found in complexes with one another: DRD4, IL11 [PMID 14734786].
Found in complexes with one another: DRD4, IL12A [PMID 14734786].
Found in complexes with one another: DRD4, IL12B [PMID 14734786].
Found in complexes with one another: DRD4, IL13 [PMID 14734786].
Found in complexes with one another: DRD4, IL15 [PMID 14734786].
Found in complexes with one another: DRD4, IL16 [PMID 14734786].
Found in complexes with one another: DRD4, IL17A [PMID 14734786].
Found in complexes with one another: DRD4, IL18 [PMID 14734786].
Found in complexes with one another: DRD4, IL1A [PMID 14734786].
Found in complexes with one another: DRD4, IL1B [PMID 14734786].
Found in complexes with one another: DRD4, IL3 [PMID 14734786].
Found in complexes with one another: DRD4, IL4 [PMID 14734786].
Found in complexes with one another: DRD4, IL5 [PMID 14734786].
Found in complexes with one another: DRD4, IL6 [PMID 14734786].
Found in complexes with one another: DRD4, IL7 [PMID 14734786].
Found in complexes with one another: DRD4, IL9 [PMID 14734786].
Found in complexes with one another: DRD4, INHA [PMID 14734786].
Found in complexes with one another: DRD4, INHBA [PMID 14734786].
Found in complexes with one another: DRD4, INHBB [PMID 14734786].
Found in complexes with one another: DRD4, INHBC [PMID 14734786].
Found in complexes with one another: DRD4, INHBE [PMID 14734786].
Found in complexes with one another: DRD4, INS [PMID 14734786].
Found in complexes with one another: DRD4, JAG1 [PMID 14734786].
Found in complexes with one another: DRD4, JAG2 [PMID 14734786].
Found in complexes with one another: DRD4, KITLG [PMID 14734786].
Found in complexes with one another: DRD4, KNG1 [PMID 14734786].
Found in complexes with one another: DRD4, LEP [PMID 14734786].
Found in complexes with one another: DRD4, LHB [PMID 14734786].
Found in complexes with one another: DRD4, LIF [PMID 14734786].
Found in complexes with one another: DRD4, LTA [PMID 14734786].
Found in complexes with one another: DRD4, MLN [PMID 14734786].
Found in complexes with one another: DRD4, MSTN [PMID 14734786].
Found in complexes with one another: DRD4, NDP [PMID 14734786].
Found in complexes with one another: DRD4, NGF [PMID 14734786].
Found in complexes with one another: DRD4, NODAL [PMID 14734786].
Found in complexes with one another: DRD4, NPPA [PMID 14734786].
Found in complexes with one another: DRD4, NPY [PMID 14734786].
Found in complexes with one another: DRD4, NRG1 [PMID 14734786].
Found in complexes with one another: DRD4, NRG2 [PMID 14734786].
Found in complexes with one another: DRD4, NRG3 [PMID 14734786].
Found in complexes with one another: DRD4, NRG4 [PMID 14734786].
Found in complexes with one another: DRD4, NTF3 [PMID 14734786].
Found in complexes with one another: DRD4, NTF4 [PMID 14734786].
Found in complexes with one another: DRD4, OXT [PMID 14734786].
Found in complexes with one another: DRD4, PDGFA [PMID 14734786].
Found in complexes with one another: DRD4, PDGFB [PMID 14734786].
Found in complexes with one another: DRD4, POMC [PMID 14734786].
Found in complexes with one another: DRD4, PPY [PMID 14734786].
Found in complexes with one another: DRD4, PRL [PMID 14734786].
Found in complexes with one another: DRD4, PRLH [PMID 14734786].
Found in complexes with one another: DRD4, PYY [PMID 14734786].
Found in complexes with one another: DRD4, SCT [PMID 14734786].
Found in complexes with one another: DRD4, SHH [PMID 14734786].
Found in complexes with one another: DRD4, SST [PMID 14734786].
Found in complexes with one another: DRD4, TAC1 [PMID 14734786].
Found in complexes with one another: DRD4, TAC3 [PMID 14734786].
Found in complexes with one another: DRD4, TGFA [PMID 14734786].
Found in complexes with one another: DRD4, TGFB1 [PMID 14734786].
Found in complexes with one another: DRD4, TGFB2 [PMID 14734786].
Found in complexes with one another: DRD4, TGFB3 [PMID 14734786].
Found in complexes with one another: DRD4, THPO [PMID 14734786].
Found in complexes with one another: DRD4, TNF [PMID 14734786].
Found in complexes with one another: DRD4, TNFSF10 [PMID 14734786].
Found in complexes with one another: DRD4, TRH [PMID 14734786].
Found in complexes with one another: DRD4, TSHB [PMID 14734786].
Found in complexes with one another: DRD4, TXLNA [PMID 14734786].
Found in complexes with one another: DRD4, VEGFA [PMID 14734786].
Found in complexes with one another: DRD4, VEGFB [PMID 14734786].
Found in complexes with one another: DRD4, VEGFC [PMID 14734786].
Found in complexes with one another: DRD4, VEGFD [PMID 14734786].
Found in complexes with one another: DRD4, VIP [PMID 14734786].
Found in complexes with one another: DRD4, WNT1 [PMID 14734786].
Found in complexes with one another: DRD4, WNT10A [PMID 14734786].
Found in complexes with one another: DRD4, WNT10B [PMID 14734786].
Found in complexes with one another: DRD4, WNT11 [PMID 14734786].
Found in complexes with one another: DRD4, WNT16 [PMID 14734786].
Found in complexes with one another: DRD4, WNT2 [PMID 14734786].
Found in complexes with one another: DRD4, WNT2B [PMID 14734786].
Found in complexes with one another: DRD4, WNT3 [PMID 14734786].
Found in complexes with one another: DRD4, WNT3A [PMID 14734786].
Found in complexes with one another: DRD4, WNT4 [PMID 14734786].
Found in complexes with one another: DRD4, WNT5A [PMID 14734786].
Found in complexes with one another: DRD4, WNT5B [PMID 14734786].
Found in complexes with one another: DRD4, WNT6 [PMID 14734786].
Found in complexes with one another: DRD4, WNT7A [PMID 14734786].
Found in complexes with one another: DRD4, WNT7B [PMID 14734786].
Found in complexes with one another: DRD4, WNT8A [PMID 14734786].
Found in complexes with one another: DRD4, WNT8B [PMID 14734786].
Found in complexes with one another: DRD4, WNT9A [PMID 14734786].
Found in complexes with one another: DRD4, WNT9B [PMID 14734786].
Found in complexes with one another: DRD5, GNAI1, GNB3, GNGT2 [PMID 14734786].
Found in complexes with one another: DRD5, GNAI2, GNB5 [PMID 14734786].
Found in complexes with one another: AGT, DRD5 [PMID 14734786].
Found in complexes with one another: AREG, DRD5 [PMID 14734786].
Found in complexes with one another: AVP, DRD5 [PMID 14734786].
Found in complexes with one another: BDNF, DRD5 [PMID 14734786].
Found in complexes with one another: BMP10, DRD5 [PMID 14734786].
Found in complexes with one another: BMP15, DRD5 [PMID 14734786].
Found in complexes with one another: BMP2, DRD5 [PMID 14734786].
Found in complexes with one another: BMP3, DRD5 [PMID 14734786].
Found in complexes with one another: BMP4, DRD5 [PMID 14734786].
Found in complexes with one another: BMP5, DRD5 [PMID 14734786].
Found in complexes with one another: BMP6, DRD5 [PMID 14734786].
Found in complexes with one another: BMP7, DRD5 [PMID 14734786].
Found in complexes with one another: BMP8B, DRD5 [PMID 14734786].
Found in complexes with one another: BTC, DRD5 [PMID 14734786].
Found in complexes with one another: CALCA, DRD5 [PMID 14734786].
Found in complexes with one another: CALCB, DRD5 [PMID 14734786].
Found in complexes with one another: CCK, DRD5 [PMID 14734786].
Found in complexes with one another: CD40LG, DRD5 [PMID 14734786].
Found in complexes with one another: CD80, DRD5 [PMID 14734786].
Found in complexes with one another: CD86, DRD5 [PMID 14734786].
Found in complexes with one another: CGA, DRD5 [PMID 14734786].
Found in complexes with one another: CRH, DRD5 [PMID 14734786].
Found in complexes with one another: CSF2, DRD5 [PMID 14734786].
Found in complexes with one another: CSF3, DRD5 [PMID 14734786].
Found in complexes with one another: CXCL8, DRD5 [PMID 14734786].
Found in complexes with one another: DBI, DRD5 [PMID 14734786].
Found in complexes with one another: DHH, DRD5 [PMID 14734786].
Found in complexes with one another: DLL1, DRD5 [PMID 14734786].
Found in complexes with one another: DLL3, DRD5 [PMID 14734786].
Found in complexes with one another: DLL4, DRD5 [PMID 14734786].
Found in complexes with one another: DRD5, EDN1 [PMID 14734786].
Found in complexes with one another: DRD5, EDN2 [PMID 14734786].
Found in complexes with one another: DRD5, EDN3 [PMID 14734786].
Found in complexes with one another: DRD5, EGF [PMID 14734786].
Found in complexes with one another: DRD5, EPO [PMID 14734786].
Found in complexes with one another: DRD5, EREG [PMID 14734786].
Found in complexes with one another: DRD5, FASLG [PMID 14734786].
Found in complexes with one another: DRD5, FGF1 [PMID 14734786].
Found in complexes with one another: DRD5, FGF10 [PMID 14734786].
Found in complexes with one another: DRD5, FGF11 [PMID 14734786].
Found in complexes with one another: DRD5, FGF13 [PMID 14734786].
Found in complexes with one another: DRD5, FGF14 [PMID 14734786].
Found in complexes with one another: DRD5, FGF16 [PMID 14734786].
Found in complexes with one another: DRD5, FGF17 [PMID 14734786].
Found in complexes with one another: DRD5, FGF18 [PMID 14734786].
Found in complexes with one another: DRD5, FGF19 [PMID 14734786].
Found in complexes with one another: DRD5, FGF2 [PMID 14734786].
Found in complexes with one another: DRD5, FGF20 [PMID 14734786].
Found in complexes with one another: DRD5, FGF21 [PMID 14734786].
Found in complexes with one another: DRD5, FGF22 [PMID 14734786].
Found in complexes with one another: DRD5, FGF23 [PMID 14734786].
Found in complexes with one another: DRD5, FGF3 [PMID 14734786].
Found in complexes with one another: DRD5, FGF4 [PMID 14734786].
Found in complexes with one another: DRD5, FGF5 [PMID 14734786].
Found in complexes with one another: DRD5, FGF6 [PMID 14734786].
Found in complexes with one another: DRD5, FGF7 [PMID 14734786].
Found in complexes with one another: DRD5, FGF8 [PMID 14734786].
Found in complexes with one another: DRD5, FGF9 [PMID 14734786].
Found in complexes with one another: DRD5, FSHB [PMID 14734786].
Found in complexes with one another: DRD5, GAL [PMID 14734786].
Found in complexes with one another: DRD5, GAST [PMID 14734786].
Found in complexes with one another: DRD5, GCG [PMID 14734786].
Found in complexes with one another: DRD5, GDF10 [PMID 14734786].
Found in complexes with one another: DRD5, GDF11 [PMID 14734786].
Found in complexes with one another: DRD5, GDF2 [PMID 14734786].
Found in complexes with one another: DRD5, GDF3 [PMID 14734786].
Found in complexes with one another: DRD5, GDF5 [PMID 14734786].
Found in complexes with one another: DRD5, GDF6 [PMID 14734786].
Found in complexes with one another: DRD5, GDF7 [PMID 14734786].
Found in complexes with one another: DRD5, GDF9 [PMID 14734786].
Found in complexes with one another: DRD5, GDNF [PMID 14734786].
Found in complexes with one another: DRD5, GH1 [PMID 14734786].
Found in complexes with one another: DRD5, GHRH [PMID 14734786].
Found in complexes with one another: DRD5, GIP [PMID 14734786].
Found in complexes with one another: DRD5, GNRH1 [PMID 14734786].
Found in complexes with one another: DRD5, GRP [PMID 14734786].
Found in complexes with one another: DRD5, HBEGF [PMID 14734786].
Found in complexes with one another: DRD5, HGF [PMID 14734786].
Found in complexes with one another: DRD5, IFNA1 [PMID 14734786].
Found in complexes with one another: DRD5, IFNA10 [PMID 14734786].
Found in complexes with one another: DRD5, IFNA13 [PMID 14734786].
Found in complexes with one another: DRD5, IFNA14 [PMID 14734786].
Found in complexes with one another: DRD5, IFNA16 [PMID 14734786].
Found in complexes with one another: DRD5, IFNA17 [PMID 14734786].
Found in complexes with one another: DRD5, IFNA2 [PMID 14734786].
Found in complexes with one another: DRD5, IFNA21 [PMID 14734786].
Found in complexes with one another: DRD5, IFNA4 [PMID 14734786].
Found in complexes with one another: DRD5, IFNA5 [PMID 14734786].
Found in complexes with one another: DRD5, IFNA6 [PMID 14734786].
Found in complexes with one another: DRD5, IFNA7 [PMID 14734786].
Found in complexes with one another: DRD5, IFNA8 [PMID 14734786].
Found in complexes with one another: DRD5, IFNB1 [PMID 14734786].
Found in complexes with one another: DRD5, IFNG [PMID 14734786].
Found in complexes with one another: DRD5, IFNW1 [PMID 14734786].
Found in complexes with one another: DRD5, IGF1 [PMID 14734786].
Found in complexes with one another: DRD5, IGF2 [PMID 14734786].
Found in complexes with one another: DRD5, IHH [PMID 14734786].
Found in complexes with one another: DRD5, IL10 [PMID 14734786].
Found in complexes with one another: DRD5, IL11 [PMID 14734786].
Found in complexes with one another: DRD5, IL12A [PMID 14734786].
Found in complexes with one another: DRD5, IL12B [PMID 14734786].
Found in complexes with one another: DRD5, IL13 [PMID 14734786].
Found in complexes with one another: DRD5, IL15 [PMID 14734786].
Found in complexes with one another: DRD5, IL16 [PMID 14734786].
Found in complexes with one another: DRD5, IL17A [PMID 14734786].
Found in complexes with one another: DRD5, IL18 [PMID 14734786].
Found in complexes with one another: DRD5, IL1A [PMID 14734786].
Found in complexes with one another: DRD5, IL1B [PMID 14734786].
Found in complexes with one another: DRD5, IL3 [PMID 14734786].
Found in complexes with one another: DRD5, IL4 [PMID 14734786].
Found in complexes with one another: DRD5, IL5 [PMID 14734786].
Found in complexes with one another: DRD5, IL6 [PMID 14734786].
Found in complexes with one another: DRD5, IL7 [PMID 14734786].
Found in complexes with one another: DRD5, IL9 [PMID 14734786].
Found in complexes with one another: DRD5, INHA [PMID 14734786].
Found in complexes with one another: DRD5, INHBA [PMID 14734786].
Found in complexes with one another: DRD5, INHBB [PMID 14734786].
Found in complexes with one another: DRD5, INHBC [PMID 14734786].
Found in complexes with one another: DRD5, INHBE [PMID 14734786].
Found in complexes with one another: DRD5, INS [PMID 14734786].
Found in complexes with one another: DRD5, JAG1 [PMID 14734786].
Found in complexes with one another: DRD5, JAG2 [PMID 14734786].
Found in complexes with one another: DRD5, KITLG [PMID 14734786].
Found in complexes with one another: DRD5, KNG1 [PMID 14734786].
Found in complexes with one another: DRD5, LEP [PMID 14734786].
Found in complexes with one another: DRD5, LHB [PMID 14734786].
Found in complexes with one another: DRD5, LIF [PMID 14734786].
Found in complexes with one another: DRD5, LTA [PMID 14734786].
Found in complexes with one another: DRD5, MLN [PMID 14734786].
Found in complexes with one another: DRD5, MSTN [PMID 14734786].
Found in complexes with one another: DRD5, NDP [PMID 14734786].
Found in complexes with one another: DRD5, NGF [PMID 14734786].
Found in complexes with one another: DRD5, NODAL [PMID 14734786].
Found in complexes with one another: DRD5, NPPA [PMID 14734786].
Found in complexes with one another: DRD5, NPY [PMID 14734786].
Found in complexes with one another: DRD5, NRG1 [PMID 14734786].
Found in complexes with one another: DRD5, NRG2 [PMID 14734786].
Found in complexes with one another: DRD5, NRG3 [PMID 14734786].
Found in complexes with one another: DRD5, NRG4 [PMID 14734786].
Found in complexes with one another: DRD5, NTF3 [PMID 14734786].
Found in complexes with one another: DRD5, NTF4 [PMID 14734786].
Found in complexes with one another: DRD5, OXT [PMID 14734786].
Found in complexes with one another: DRD5, PDGFA [PMID 14734786].
Found in complexes with one another: DRD5, PDGFB [PMID 14734786].
Found in complexes with one another: DRD5, POMC [PMID 14734786].
Found in complexes with one another: DRD5, PPY [PMID 14734786].
Found in complexes with one another: DRD5, PRL [PMID 14734786].